5-phospho-alpha-D-ribose 1-diphosphate biosynthesis in Pseudomonas putida (strain ATCC 47054 / DSM 6125 / CFBP 8728 / NCIMB 11950 / KT2440)

Class: Metabolic intermediate biosynthesis

Sub-pathway: 5-phospho-alpha-D-ribose 1-diphosphate from D-ribose 5-phosphate (route I)
Step 1 of 1: Ribose-phosphate pyrophosphokinase, gene prs (PP_0722), UniProt Q88PX6, EC 2.7.6.1
  D-ribose 5-phosphate + ATP = 5-phospho-alpha-D-ribose 1-diphosphate + AMP + H(+) [RHEA:15609]
  Cofactors: Mg(2+)
  Location: Cytoplasm
  Function: Involved in the biosynthesis of the central metabolite phospho-alpha-D-ribosyl-1-pyrophosphate (PRPP) via the transfer of pyrophosphoryl group from ATP to 1-hydroxyl of ribose-5-phosphate (Rib-5-P).
  Evidence for the pathway: by sequence model
